Category: Mitochondrial Myopathies
Organism: Homo sapiens
Source: DisGeNet, disease

Members (7):
CAMKMT, IL1A, IL1B, IL6, RRM2B, TNF, VDAC1